# Adipyl-CoA
KEGG compound C14143
Also called: 5-Carboxypentanoyl-CoA

## Properties
* Formula: C27H44N7O19P3S
* Exact mass: 895.1626
* Mol weight: 895.66

## Reactions
* Adipyl-CoA + FAD <=> 5-Carboxy-2-pentenoyl-CoA + FADH2 (R06943, EC 1.3.99.-)
* Adipate + CoA + ATP <=> Adipyl-CoA + AMP + Diphosphate (R06944, EC 6.2.1.-)

## Pathways
* Caprolactam degradation (map00930)
* Metabolic pathways (map01100)
* Microbial metabolism in diverse environments (map01120)
* Degradation of aromatic compounds (map01220)

## Classification
* Lipids > FA  Fatty acyls > FA07 Fatty esters > FA0705 Fatty acyl CoAs

## Cross-references
* PubChem: 7846955
* ChEBI: 34528
* LIPIDMAPS: LMFA07050284
* J-GLOBAL: J2.788.048G
